Ortholog: potassium voltage-gated channel Eag-related subfamily H member 6
KEGG ortholog K04909
Symbol: KCNH6, KV11.2

## Functional classification
  KEGG Orthology (KO) > Brite Hierarchies > Protein families: signaling and cellular processes > Ion channels
  Ion channels > Voltage-gated cation channels > Potassium channel, voltage-gated (Kv)

## Genes in model organisms
  Homo sapiens (human): KCNH6
  Mus musculus (house mouse): Kcnh6
  Rattus norvegicus (rat): Kcnh6
  Danio rerio (zebrafish): kcnh6a, kcnh6b

## Cross-references
  GO: 0005249
  TC: 1.A.1.20.2

## References
  Ganetzky B et al. The eag family of K+ channels in Drosophila and mammals. Ann N Y Acad Sci 868:356-69 (1999) doi:10.1111/j.1749-6632.1999.tb11297.x
